Sulfate assimilation and copper detoxification
Organism: Saccharomyces cerevisiae. WikiPathways WP4173.
Classified as: copper homeostasis pathway; cysteine and methionine metabolic pathway; sulfate assimilation pathway

Sulfate assimilation pathway in S. cerevisiae and potential interaction with copper assimilation and detoxification

Steps of the pathway (the order is not curated; it follows the arrows of the diagram):
1. copper(1+) ion is converted to copper(2+) ion (catalysed by FET3 (itself inhibited by sulfite))
2. copper(2+) ion is converted to copper(1+) ion (catalysed by FRE1)
3. copper(2+) ion leads to FTR1
4. FTR1 leads to copper(2+) ion
5. Ca(2+) needs copper(2+) ion
6. L-homoserine leads to O-Acetylhomoserine (catalysed by MET2)
7. L-homoserine leads to O-phospho-L-homoserine (catalysed by THR1)
8. O-phospho-L-homoserine leads to L-threonine (catalysed by THR4)
9. SO4(2-) leads to SUL1
10. SUL1 + ATP leads to APS + pyrophosphate (catalysed by MET3)
11. APS + ATP leads to PAPS + ADP (catalysed by MET14)
12. PAPS + NADPH + adenosine 3'5'- bisphosphate leads to sulfite (catalysed by MET16)
13. sulfite leads to SSU1
14. sulfite + 3 NADPH leads to hydrogen sulfide + 3 NADP (catalysed by (ECM17 (MET5), MET10))
15. SSU1 leads to sulfite
16. hydrogen sulfide leads to hydrogen sulfide
17. hydrogen sulfide + O-Acetylhomoserine leads to homocysteine + acetic acid (catalysed by MET17)
18. hydrogen sulfide is converted to copper sulfide (stimulated by copper(1+) ion)
19. homocysteine leads to Cystathionine (catalysed by CYS4)
20. Cystathionine leads to homocysteine (catalysed by STR3)
21. Cystathionine leads to cysteine (catalysed by CYS3)
22. cysteine leads to Cystathionine (catalysed by STR2)

Gene products (18): CYS4, STR3, FTR1, MET2, THR1, THR4, FRE1, SUL1, STR2, FET3, CYS3, SSU1, MET5, MET14, MET17, MET3, MET16, MET10

Small molecules: PAPS (CHEBI:17980), SO4(2-) (CHEBI:16189), Cystathionine (CHEBI:17482), O-phospho-L-homoserine (CHEBI:15961), Ca(2+) (CHEBI:29108), L-homoserine (CHEBI:57476), sulfite (CHEBI:17359), copper sulfide (CHEBI:51110), O-Acetylhomoserine (CHEBI:7671), copper(2+) ion (CHEBI:29036), hydrogen sulfide (CHEBI:29919), cysteine (CHEBI:35235), copper(1+) ion (CHEBI:49552), L-threonine (CHEBI:16857), APS (CHEBI:17709), ADP (CHEBI:16761), 3 NADPH (CHEBI:16474), homocysteine (CAS 6027-13-0), ATP (CAS 1927-31-7), adenosine 3'5'- bisphosphate (CAS 3805-37-6), acetic acid (CHEBI:15366), pyrophosphate (CAS 2466-09-3), NADPH (CAS 53-57-6), ATP (CHEBI:15422), 3 NADP (CHEBI:44409)